Complex: OPRK1-OPRL1 complex
Species: Homo sapiens
Database: CORUM
Description: In cells expressing either one of the opioid receptors together with ORL1, prolonged ORL1 receptor activation via nociceptin application resulted in internalization of the opioid receptors. Conversely, mu-, delta-, and kappa-opioid receptor activation with the appropriate ligands triggered the internalization of ORL1. Furthermore, the formation of opioid receptor/ORL1 receptor heterodimers attenuated the ORL1 receptor-mediated inhibition of N-type channels, in part because of constitutive opioid receptor activity (PMID: 19887453).
Functions: G protein-coupled receptor signaling pathway; receptor internalization; G protein-coupled opioid receptor signaling pathway
Cell line: tsA-201 cells
Purification: coimmunoprecipitation
Reference: PMID 19887453

Subunits (2):
- OPRK1 (opioid receptor kappa 1): Kappa-type opioid receptor
- OPRL1 (opioid related nociceptin receptor 1): Nociceptin receptor
